Pathway figure: Synthesis and metabolism of sphingolipids (SLs)
Paper: Sphingomyelinases and Liver Diseases. Naroa Insausti-Urkia, et al. Biomolecules. 2020 Nov;10(11):1497. PMC7692672, F1
Text mining of the figure suggests these Homo sapiens genes: GLS, PC, DES

Caption: Synthesis and metabolism of sphingolipids (SLs). Ceramide is the prototype SL, which is synthesized de novo in the ER from serine and palmitoyl-CoA (upper left panel). The molecular identity of ceramide is determined by the length of the acyl chain linked to the carbon backbone. Six different ceramide synthases (CerS 1–6) exhibit differential affinity towards fatty acids of different length (C2–C34). Once synthesized in the ER, ceramide is transported to the Golgi (upper right panel) and serves as the substrate for glucosylceramide synthase (GCS) to generate glucosylceramide or sphingomyelin synthases (SMS1/2) to yield sphingomyelin from phosphatidylcholine (PC). The distribution and subsequent hydrolysis of sphingomyelin in different membrane bilayers by SMases (lower right panel) represents a fast mechanism of almost instant ceramide generation. Ceramide can be catabolized by ceramidase (CDase) (lower left panel) to generate sphingosine. Sphingosine can be phosphorylated by sphingosine kinase (SK) into sphingosine 1-phosphate (S1P), a bioactive lipid, which can be further degraded by S1P lyase into hexadecenal. In addition, the pool of sphingosine generated by CDase can be reacylated by CerS back into ceramide in the so-called salvage pathway.
